Reaction: ATP + D-Fructose <-> beta-D-Fructose 6-phosphate + ADP (SABIO-RK)
Pathways: Fructose and mannose metabolism; Metabolic pathways
KEGG Reaction: R00867